EC 2.1.1.371: [histone H3]-lysine(27) N-dimethyltransferase

Reaction catalysed:
- L-lysyl(27)-[histone H3] + 2 S-adenosyl-L-methionine = N(6),N(6)-dimethyl-L-lysyl(27)-[histone H3] + 2 S-adenosyl-L-homocysteine + 2 H(+)
Comments:
- This entry describes enzymes that successively methylate the L-lysine(27) residue of histone H3 (H3K27) twice, ultimately generating a dimethylated form.
- These modifications influence the binding of chromatin-associated proteins.
- The human NSD3 protein also catalyzes the activity of EC 2.1.1.370. Cf. EC 2.1.1.356 and EC 2.1.1.369.
Class: Transferases (EC 2.-.-.-) > Transferring one-carbon groups (EC 2.1.-.-) > Methyltransferases (EC 2.1.1.-)
Rhea reactions: L-lysyl(27)-[histone H3] + 2 S-adenosyl-L-methionine = N(6),N(6)-dimethyl-L-lysyl(27)-[histone H3] + 2 S-adenosyl-L-homocysteine + 2 H(+) (RHEA:64452)

Swiss-Prot proteins (2 in 2 organisms):
- Homo sapiens (Human): NSD3 (Q9BZ95)
- Mus musculus (Mouse): Nsd3 (Q6P2L6)
